Proteins that act on one lipid class (a kind of Dihexosyl ceramide), from SwissLipids.
SMILES: O([C@@H]1[C@H]([C@H](O[C@@H]2[C@H](O[C@@H](OC[C@@H]([C@@H](*)O)NC(=O)*)[C@@H]([C@H]2O)O)CO)O[C@@H]([C@@H]1O)CO)O)S(=O)(=O)[O-]

Proteins acting on it or on its members in Homo sapiens (Human): HEXA (Beta-hexosaminidase subunit alpha)

Together, these records describe beta-D-3-sulfogalactosyl-(1->4)-beta-D-glucosyl-(11')-ceramide.